Type: protein
Organism: Homo sapiens

Targets:
1. [this protein] up-regulates Metastasis (phenotype) (indirect). PMID 26194347
2. [this protein] up-regulates Proliferation (phenotype) (indirect). PMID 26194347
3. [this protein] up-regulates Purine_biosynthesis (phenotype) (indirect). PMID 22789539
4. [this protein] down-regulates Apoptosis (phenotype) (indirect). PMID 26194347
5. [this protein] down-regulates Cell_death (phenotype) (indirect). PMID 26194347
6. [this protein] increases the expression of ABCB6 by transcriptional regulation. PMID 39534872
7. [this protein] increases the expression of CAT by transcriptional regulation. PMID 22493435
8. [this protein] increases the expression of FECH by transcriptional regulation. PMID 39534872
9. [this protein] increases the expression of Ferritin (complex) by transcriptional regulation. PMID 39534872
10. [this protein] increases the expression of G6PD by transcriptional regulation (indirect). PMID 22789539
11. [this protein] increases the expression of GCLC by transcriptional regulation. PMID 39534872, PMID 24024136
12. [this protein] increases the expression of GCLM by transcriptional regulation. PMID 39534872
13. [this protein] increases the expression of GPX4 by transcriptional regulation. PMID 39534872
14. [this protein] increases the expression of GSR by transcriptional regulation. PMID 39534872
15. [this protein] increases the expression of GSS by transcriptional regulation. PMID 39534872
16. [this protein] increases the expression of GSTA1 by transcriptional regulation. PMID 24024136
17. [this protein] up-regulates the quantity of HMOX1 by transcriptional regulation (indirect). PMID 31257023
18. [this protein] increases the expression of HMOX1 by transcriptional regulation. PMID 24024136, PMID 39534872
19. [this protein] increases the expression of KRT16 by transcriptional regulation (indirect). PMID 18629308
20. [this protein] increases the expression of MT1G by transcriptional regulation. PMID 39534872
21. [this protein] increases the expression of MTHFD2 by transcriptional regulation (indirect). PMID 22789539
22. [this protein] increases the expression of NQO1 by transcriptional regulation. PMID 24024136, PMID 8962164
23. [this protein] increases the expression of NQO1 (NAD(P)H dehydrogenase [quinone] 1, Pongo abelii) by transcriptional regulation. PMID 39534872
24. [this protein] increases the expression of PGD by transcriptional regulation (indirect). PMID 22789539
25. [this protein] increases the expression of PIR by transcriptional regulation. PMID 39534872
26. [this protein] increases the expression of PPAT by transcriptional regulation (indirect). PMID 22789539
27. [this protein] increases the expression of PXDN by transcriptional regulation. PMID 29953917
28. [this protein] increases the expression of SLC40A1 by transcriptional regulation. PMID 39534872
29. [this protein] increases the expression of SLC7A11 by transcriptional regulation. PMID 39534872
30. [this protein] increases the expression of SOD1 by transcriptional regulation. PMID 22493435
31. [this protein] increases the expression of SOD2 by transcriptional regulation. PMID 22493435
32. [this protein] increases the expression of TALDO1 by transcriptional regulation (indirect). PMID 22789539
33. [this protein] increases the expression of TBXAS1 by transcriptional regulation. PMID 14565864
34. [this protein] increases the expression of TFB2M by transcriptional regulation (indirect). PMID 15684387
35. [this protein] increases the expression of TKT by transcriptional regulation (indirect). PMID 22789539
36. [this protein] increases the expression of TXN by transcriptional regulation (indirect). PMID 18629308
37. [this protein] represses the expression of GCLC by transcriptional regulation (indirect). PMID 22459801
38. [this protein] represses the expression of GSTA1 by transcriptional regulation (indirect). PMID 22459801

Regulator: NFE2L2
Identifier: Q16236
Protein name: Nuclear factor erythroid 2-related factor 2